Possible Homo sapiens genes, matched automatically to the figure's text: SMAD7, SMAD1, PATJ, RASSF6, AMOT, SMAD4, APC, GK2, AFP, AXIN2, CCN2

Caption: Cross-talk between the TGF-β and the YAP/TAZ pathways impact expression of the profibrotic SERPINE1 and CCN2 genes. TGF-β activates a canonical signaling network that involves the SMAD2/3-dependent transcription of SERPINE1 and CCN2. It is also evident that non-canonical pathway engagement (e.g., Hippo) contributes to maximal TGF-β1 SERPINE1 (PAI-1) and CCN2 (CTGF) expression by stimulating YAP/TAZ nuclear translocation and interaction with the TGF-βR-phosphorylated SMAD2/3 transcriptional effectors and the shuttle SMAD4.
Paper: The Genomic Response to TGF-β1 Dictates Failed Repair and Progression of Fibrotic Disease in the Obstructed Kidney. Craig E. Higgins, et al. Front Cell Dev Biol. 2021;9:678524. PMC8284093, F7
Pathway figure: Genomic Response to TGFB1 Dictates Failed Repair and Progression of Fibrotic Disease in the Obstructed Kidney
